Organisms with evidence: Linum usitatissimum
Source: MetaCyc

Reactions in order:
1. UDP-α-D-glucose + (+)-secoisolariciresinol => (+)-secoisolariciresinol monoglucoside + UDP + H+ (EC 2.4.1.-)
   enzyme: (+)-secoisolariciresinol glucosyltransferase [Linum usitatissimum], encoded by UGT74S1 (M9PMU1); activated by sodium chloride
2. UDP-α-D-glucose + (+)-secoisolariciresinol monoglucoside => (+)-secoisolariciresinol diglucoside + UDP + H+ (EC 2.4.1.-)
   enzyme: (+)-secoisolariciresinol monoglucoside glucosyltransferase [Linum usitatissimum], encoded by UGT74S1 (M9PMU1); activated by sodium chloride

Genes (1): UGT74S1

This is the pathway (+)-secoisolariciresinol diglucoside biosynthesis

Identifier: PWY-7487
Pathway class: Glycosylation; Lignan Biosynthesis
Linked pathways: (+)-secoisolariciresinol -> matairesinol biosynthesis
Expected taxonomic range: Magnoliopsida
Expected taxonomic range: Magnoliopsida
